Automatic matches of the figure's words to Homo sapiens gene names (unchecked): KRAS, CTNNB1, MAZ, MYC, TCF4, HSPA1L, GADD45B, DDIT3, CRYBA4, TOP1, BRD4

Caption: Interaction between KRAS and MYC in transcriptome (Created with BioRender.com). A In KRAS mutant NSCLC cells, upregulation of MUC1-C activates the WNT/β-catenin pathway and facilitates the formation of MUC1-C/β-catenin/TCF4 complexes on the MYC promoter. MUC1-C also recruits the p300 histone acetyltransferase, leading to histone H3 acetylation and subsequent transcriptional activation of the MYC gene. B In PDAC, activated KRAS promotes c-MYC-mediated IscU2 transcription, promoting mitochondrial functions and tumor growth. In addition, in KRAS- and MYC-driven PDAC xenografts, BRD4 and TOP1 cooperate to accelerate tumor progression. C In CRC, mutant KRAS promotes MYC translation, stimulating MYC-dependent transcriptomic adaptation to stress with four elevated genes (GADD45B, DDIT3, HSPA1L and CRYBA4). D In thyroid cancer, MAZ can significantly bind to the promoters of BRAF and KRAS, increasing their transcription and expression, thereby activating MAPK signaling. In KRAS-driven PLC, the TF MYC was identified as a switch factor in the lineage commitment between hepatocellular carcinoma and intrahepatic cholangiocarcinoma
Paper: KRAS and MYC synergistic inhibition: a powerful strategy targeting KRAS-mutant cancers. Man Yan, et al. Mol Cancer. 2026;25(NA). PMC13196241, F3
Pathway figure: Interaction between KRAS and MYC in transcriptome (Created with BioRender
